Data on one enzyme class from the literature (BRENDA) (part 13 of 18)
Reaction: selective cleavage of Arg-/-Thr and then Arg-/-Ile bonds in prothrombin to form thrombin

Ki (continued):
- 0.000464 mM for 3-chloro-N-[2-[[(4-fluorophenyl)amino]carbonyl]-4-methylphenyl]benzo[b]thiophene-2-carboxamide (pH 7.5, 22°C, Gla-domainless factor Xa in presence of 0.02 mM phospholipid vesicles containing 80% phosphocholine and 20% phosphatidylserine); Homo sapiens [Liang 2003]
- 0.00049 mM for (R)-2-(3-adamant-1-yl-oxycarbonylamino)-3-(3-carbimidoylphenyl)-N-phenpropionyl-propionamide (pH 8.0, 25°C); Bos taurus [Mueller 2002]
- 0.0005 mM for Nalpha-4'-amidinobenzensulfonyl-glycyl-D,L-4-amimidinophenylalanine ethyl ester (pH 8.0, 25°C); Bos taurus [Sperl 2000]
- 0.000512 mM for N-[3-[(2',4'-difluorobiphenyl-4-yl)methoxy]phenyl]piperidine-4-carboxamide (pH 8.0, 25°C); Homo sapiens [de Candia 2009b]
- 0.00054 mM for (R)-2-(3-adamant-1-yl-oxycarbonylamino)-3-(3-carbimidoylphenyl)-N-4-cyanobenzylpropionamide (pH 8.0, 25°C); Bos taurus [Mueller 2002]
- 0.000548 mM for N-[3-[(2',3'-difluorobiphenyl-4-yl)methoxy]phenyl]piperidine-4-carboxamide (pH 8.0, 25°C); Homo sapiens [de Candia 2009b]
- 0.00056 mM for methyl 3'-fluoro-4'-[3-[(4-methoxyphenyl)amino]-2-oxopiperidin-1-yl]biphenyl-2-sulfinate; Homo sapiens [Smallheer 2008]
- 0.00057 mM for 2,2'-ethane-1,2-diylbis(1-benzofuran-5-carboximidamide) (pH and temperature not specified in the publication); Homo sapiens [Pinto 2010]
- 0.000592 mM for 4,4'-[2,6-pyridinediylbis(oxy)]bis(benzenecarboximidamide) (pH 7.5, 22°C, factor Xa); Homo sapiens [Liang 2003]
- 0.00061 mM for 4,4'-[(2-oxocycloheptane-1,3-diylidene)di(E)methylylidene]dibenzenecarboximidamide (pH and temperature not specified in the publication); Homo sapiens [Pinto 2010]
- 0.00062 mM for N-1-adamantyloxycarbonyl-D,L-3-amidinophenylalanine methyl ester (pH 8.0, 25°C); Bos taurus [Sperl 2000]
- 0.000649 mM for 4,4'-[2,6-pyridinediylbis(oxy)]bis(benzenecarboximidamide) (pH 7.5, 22°C, factor Xa in presence of 0.02 mM phospholipid vesicles containing 80% phosphocholine and 20% phosphatidylserine); Homo sapiens [Liang 2003]
- 0.00065 mM for methyl 4'-(3-[[(2,5-dichlorophenyl)sulfonyl]methyl]-2-oxopiperidin-1-yl)-3'-fluorobiphenyl-2-sulfinate; Homo sapiens [Smallheer 2008]
- 0.000666 mM for N-[3-[(3',4',5'-trifluorobiphenyl-4-yl)methoxy]phenyl]piperidine-4-carboxamide (pH 8.0, 25°C); Homo sapiens [de Candia 2009b]
- 0.00073 mM for methyl 4'-(3-[[(3,5-dichlorophenyl)sulfonyl]methyl]-2-oxopiperidin-1-yl)-3'-fluorobiphenyl-2-sulfinate; Homo sapiens [Smallheer 2008]
- 0.000767 mM for N-[3-[(2'-fluorobiphenyl-4-yl)methoxy]phenyl]piperidine-4-carboxamide (pH 8.0, 25°C); Homo sapiens [de Candia 2009b]
- 0.00084 mM for Nalpha-tosylglycyl-D,L-3-amidinophenylalanine alkyl ester (pH 8.0, 25°C); Bos taurus [Sperl 2000]
- 0.0009 mM for N-1-adamantylaminocarbonyl-D,L-3-amidinophenylalanine methyl ester (pH 8.0, 25°C); Bos taurus [Sperl 2000]
- 0.00095 mM for (R)-2-(3-adamant-1-yl-ureido)-3-(3-carbimidoylphenyl)-N-(4-amino)-phenethyl-propionamide (pH 8.0, 25°C); Bos taurus [Mueller 2002]
- 0.000959 mM for 4-(benzo[b]thien-2-ylsulfonyl)-1-(1H-pyrrolo[3,2-c]pyridin-2-ylmethyl)-piperazin-2-one; Homo sapiens [Choi-Sledeski 2003]
- 0.001 mM for N-[3-(biphenyl-4-ylmethoxy)phenyl]piperidine-4-carboxamide (pH 8.0, 25°C); Homo sapiens [de Candia 2009b]
- 0.0012 mM for 1-(1H-pyrrolo[3,2-c]pyridin-2-ylmethyl)-4-(thieno[2,3-b]pyridin-2-ylsulfonyl)-piperazin-2-one (above); Homo sapiens [Choi-Sledeski 2003]
- 0.0012 mM for 1-(1H-pyrrolo[3,2-c]pyridin-2-ylmethyl)-4-(thieno[3,2-b]pyridin-2-ylsulfonyl)-piperazin-2-one (above); Homo sapiens [Choi-Sledeski 2003]
- 0.0012 mM for 4-[(3-chlorobenzo[b]thien-2-yl)sulfonyl]-1-(1H-pyrrolo[3,2-c]pyridin-2-ylmethyl)-piperazin-2-one (above); Homo sapiens [Choi-Sledeski 2003]
- 0.0012 mM for 4-[(4'-chloro[1,1'-biphenyl]-4-yl)sulfonyl]-1-(1H-pyrrolo[3,2-c]pyridin-2-ylmethyl)-piperazin-2-one (above); Homo sapiens [Choi-Sledeski 2003]
- 0.0012 mM for 4-[(6-chlorobenzo[b]thien-2-yl)sulfonyl]-1-(1H-imidazo[4,5-c]pyridin-2-ylmethyl)-piperazin-2-one (above); Homo sapiens [Choi-Sledeski 2003]
- 0.0012 mM for 4-[(6-chlorobenzo[b]thien-2-yl)sulfonyl]-1-(1H-pyrrolo[3,2-b]pyridin-2-ylmethyl)-piperazin-2-one (above); Homo sapiens [Choi-Sledeski 2003]
- 0.0012 mM for 4-[(6-chlorothieno[3,2-b]pyridin-2-yl)sulfonyl]-1-(1H-pyrrolo[3,2-c]pyridin-2-ylmethyl)-piperazin-2-one; Homo sapiens [Choi-Sledeski 2003]
- 0.0012 mM for 4-[[(1E)-2-(5-chloro-4-methoxy-2-thienyl)ethenyl]sulfonyl]-1-(1H-pyrrolo[3,2-c]pyridin-2-ylmethyl)-piperazin-2-one (above); Homo sapiens [Choi-Sledeski 2003]
- 0.00122 mM for 1-[(4-amino-1H-pyrrolo[3,2-c]pyridin-2-yl)methyl]-4-[(6-chlorobenzo[b]thien-2-yl)sulfonyl]-piperazin-2-one; Homo sapiens [Choi-Sledeski 2003]
- 0.00122 mM for 4-[(6-chlorobenzo[b]thien-2-yl)sulfonyl]-1-(furo[3,2-c]pyridin-2-ylmethyl)-piperazin-2-one; Homo sapiens [Choi-Sledeski 2003]
- 0.00122 mM for 4-[(6-chlorobenzo[b]thien-2-yl)sulfonyl]-1-[(4,5-dihydro-4-oxo-1H-pyrrolo[3,2-c]pyridin-2-yl)methyl]-piperazin-2-one (above); Homo sapiens [Choi-Sledeski 2003]
- 0.00127 mM for N-[3-[(2',5'-difluorobiphenyl-4-yl)methoxy]phenyl]piperidine-4-carboxamide (pH 8.0, 25°C); Homo sapiens [de Candia 2009b]
- 0.0014 mM for N-1-adamantyloxycarbonyl-D,L-4-amidinophenylalanine methyl ester (pH 8.0, 25°C); Bos taurus [Sperl 2000]
- 0.0014 mM for N-[(1S,2R)-2-[[(5-chloro-1H-indol-2-yl)carbonyl]amino]cyclooctyl]-5-methyl-4,5,6,7-tetrahydro[1,3]thiazolo[5,4-c]pyridine-2-carboxamide; Homo sapiens [Nagata 2007]
- 0.00145 mM for N-[3-[(2',6'-difluorobiphenyl-4-yl)methoxy]phenyl]piperidine-4-carboxamide (pH 8.0, 25°C); Homo sapiens [de Candia 2009b]
- 0.00169 mM for pefabloc (mutant V17A, pH 7.5); Homo sapiens [Toso 2008]
- 0.0017 mM for N-1-adamantyloxycarbonyl-D,L-3-amidinophenylalanine piperidine (pH 8.0, 25°C); Bos taurus [Sperl 2000]
- 0.0017 mM for pefabloc (mutant I16L, pH 7.5); Homo sapiens [Toso 2008]
- 0.002 mM for (R)-2-(3-adamant-1-yl-ureido)-3-(3-carbimidoylphenyl)-N-(4-tert-butyl)-phenethyl-propionamide (pH 8.0, 25°C); Bos taurus [Mueller 2002]
- 0.002 mM for N-[(1R,2R)-2-[[(5-chloro-1H-indol-2-yl)carbonyl]amino]cyclobutyl]-5-methyl-4,5,6,7-tetrahydro[1,3]thiazolo[5,4-c]pyridine-2-carboxamide; Homo sapiens [Nagata 2007]
- 0.002 mM for N-[3-(biphenyl-4-ylmethoxy)phenyl]-1-carbamimidoylpiperidine-3-carboxamide (pH 8.0, 25°C); Homo sapiens [de Candia 2009b]
- 0.0021 mM for N-1-adamantyloxycarbonyl-D,L-3-amidinophenylalanine (pH 8.0, 25°C); Bos taurus [Sperl 2000]
- 0.0025 mM for N-[3-(biphenyl-4-ylmethoxy)phenyl]piperidine-3-carboxamide (pH 8.0, 25°C); Homo sapiens [de Candia 2009b]
- 0.0026 mM for 1-[3-[([1-[3-fluoro-2'-(methoxysulfinyl)biphenyl-4-yl]-2-oxopiperidin-3-yl]methyl)sulfonyl]phenyl]pyridinium; Homo sapiens [Smallheer 2008]
- 0.0027 mM for 2-(2-hydroxyphenyl)1H-indole-5-carboxamidine (pH 7.4, 22°C); Homo sapiens [Verner 2001]
- 0.003 mM for RPR128515 (above, with respect to thrombin); Homo sapiens [Maignan 2000]
- 0.0032 mM for methyl 4'-[3-[(cyclohexylsulfonyl)methyl]-2-oxopiperidin-1-yl]-3'-fluorobiphenyl-2-sulfinate; Homo sapiens [Smallheer 2008]
- 0.0032 mM for N-[(1S,2R)-2-[[(5-chloro-1H-indol-2-yl)sulfonyl]amino]cyclopentyl]-5-methyl-4,5,6,7-tetrahydro[1,3]thiazolo[5,4-c]pyridine-2-carboxamide; Homo sapiens [Nagata 2007]
- 0.0034 mM for N-9-fluorenemethyloxycarbonyl-D,L-3-amidinophenylalanine methyl ester (pH 8.0, 25°C); Bos taurus [Sperl 2000]
- 0.00387 mM for N-[3-[(4'-fluorobiphenyl-4-yl)methoxy]phenyl]piperidine-4-carboxamide (pH 8.0, 25°C); Homo sapiens [de Candia 2009b]
- 0.004 mM for RPR131247 (above, with respect to thrombin); Homo sapiens [Maignan 2000]
- 0.004 mM for RPR208707 (above, with respect to thrombin); Homo sapiens [Maignan 2000]
- 0.004 mM for RPR208815 (above, with respect to thrombin); Homo sapiens [Maignan 2000]
- 0.0044 mM for N-[(1S,2R)-2-[[(5-chloro-1H-indol-2-yl)sulfonyl]amino]cyclohexyl]-5-methyl-4,5,6,7-tetrahydro[1,3]thiazolo[5,4-c]pyridine-2-carboxamide; Homo sapiens [Nagata 2007]
- 0.0046 mM for N-1-adamantyloxycarbonyl-(R)-L-3-amidinophenylalanine methyl ester (pH 8.0, 25°C); Bos taurus [Sperl 2000]
- 0.0049 mM for 1-[3-(5-amino-4H-1,2,4-triazol-3-yl)phenyl]-N-[3-fluoro-2'-(methylsulfonyl)biphenyl-4-yl]-3-(trifluoromethyl)-1H-pyrazole-5-carboxamide; Homo sapiens [Quan 2010]
- 0.0052 mM for N-[3-(biphenyl-4-ylmethoxy)phenyl]-1-carbamimidoylpiperidine-4-carboxamide (pH 8.0, 25°C); Homo sapiens [de Candia 2009b]
- 0.0057 mM for AP'4 (pH 7.4); Homo sapiens [Kalafatis 2002]
- 0.0064 mM for D13R; Homo sapiens [Kalafatis 2003]
- 0.0068 mM for 2-(2-hydroxybiphenyl-3-yl)benzofuran-5-carboxamidine (pH 7.4, 22°C); Homo sapiens [Verner 2001]
- 0.00947 mM for N-[3-[(2',4',6'-trifluorobiphenyl-4-yl)methoxy]phenyl]piperidine-4-carboxamide (pH 8.0, 25°C); Homo sapiens [de Candia 2009b]
- 0.01 mM for N-[(1R,2R)-2-[[(5-chloro-1H-indol-2-yl)carbonyl]amino]cyclooctyl]-5-methyl-4,5,6,7-tetrahydro[1,3]thiazolo[5,4-c]pyridine-2-carboxamide; Homo sapiens [Nagata 2007]
- 0.01 mM for N-[(1R,2R)-2-[[(5-chloro-1H-indol-2-yl)sulfonyl]amino]cyclohexyl]-5-methyl-4,5,6,7-tetrahydro[1,3]thiazolo[5,4-c]pyridine-2-carboxamide; Homo sapiens [Nagata 2007]
- 0.01 mM for N-[(1R,2R)-2-[[(5-chloro-1H-indol-2-yl)sulfonyl]amino]cyclopentyl]-5-methyl-4,5,6,7-tetrahydro[1,3]thiazolo[5,4-c]pyridine-2-carboxamide; Homo sapiens [Nagata 2007]
- 0.01 mM for N-[(1R,2R)-2-[[(5-chloro-1H-indol-2-yl)sulfonyl]amino]cyclopropyl]-5-methyl-4,5,6,7-tetrahydro[1,3]thiazolo[5,4-c]pyridine-2-carboxamide; Homo sapiens [Nagata 2007]
- 0.01 mM for Trypsin (above); Homo sapiens [Pinto 2006]
- 0.011 mM for N-[2-([[4-(aminomethyl)cyclohexyl]methyl]amino)-2-oxoethyl]-3-carbamimidoylbenzamide (pH and temperature not specified in the publication); Homo sapiens [Pinto 2010]
- 0.014 mM for 2-(2-hydroxyphenyl)1H-benzoimidazole-5-carboxamidine (pH 7.4, 22°C); Homo sapiens [Verner 2001]
- 0.016 mM for N-tert-butyloxycarbonyl-D,L-3-amidinophenylalanine methyl ester (pH 8.0, 25°C); Bos taurus [Sperl 2000]
- 0.016 mM for tert-butyl N-(3-carbamimidoylbenzoyl)-D-tyrosinate (pH and temperature not specified in the publication); Homo sapiens [Pinto 2010]
- 0.019 mM for 2-(2-methoxybiphenyl-3-yl)-1H-indole-5-carboxamidine (pH 7.4, 22°C); Homo sapiens [Verner 2001]
- 0.021 mM for 1-[3-(5-amino-1,3,4-thiadiazol-2-yl)phenyl]-N-[3-fluoro-2'-(methylsulfonyl)biphenyl-4-yl]-3-(trifluoromethyl)-1H-pyrazole-5-carboxamide (above); Homo sapiens [Quan 2010]
- 0.021 mM for N-[3-fluoro-2'-(methylsulfonyl)biphenyl-4-yl]-1-[3-(5-methylidene-4,5-dihydro-1H-1,2,4-triazol-3-yl)phenyl]-3-(trifluoromethyl)-1H-pyrazole-5-carboxamide (above); Homo sapiens [Quan 2010]
- 0.021 mM for N-[3-fluoro-2'-(methylsulfonyl)biphenyl-4-yl]-1-[3-[(glycylamino)methyl]phenyl]-3-(trifluoromethyl)-1H-pyrazole-5-carboxamide (above); Homo sapiens [Quan 2010]
- 0.03 mM for 2-(2-hydroxyphenyl)3-methyl-3H-benzoimidazole-5-carboxamidine (pH 7.4, 22°C); Homo sapiens [Verner 2001]
- 0.033 mM for N-benzyloxycarbonyl-D,L-3-amidinophenylalanine piperidine (pH 8.0, 25°C); Bos taurus [Sperl 2000]
- 0.0338 mM for 1-carbamimidoyl-N-[3-[(4-fluorobenzyl)oxy]phenyl]piperidine-4-carboxamide (pH 8.0, 25°C); Homo sapiens [de Candia 2009b]
- 0.039 mM for 3-([[3-(4-carbamimidoylphenyl)-4,5-dihydro-1,2-oxazol-5-yl]acetyl]amino)-4-(3,4-dihydroisoquinolin-2(1H)-yl)-4-oxobutanoic acid (pH and temperature not specified in the publication); Homo sapiens [Pinto 2010]
- 0.043 mM for 2-biphenyl-3-yl-1H-indole-5-carboxamidine (pH 7.4, 22°C); Homo sapiens [Verner 2001]
- 0.057 mM for 1-carbamimidoyl-N-[3-[(4-fluorobenzyl)oxy]phenyl]piperidine-3-carboxamide (pH 8.0, 25°C); Homo sapiens [de Candia 2009b]
- 0.085 mM for 4-aminobenzamidine (pH 8.0, 25°C, with wild-type enzyme); Homo sapiens [Monnaie 2000]
- 0.1 mM for N-[(1R,2R)-2-[[(5-chloro-1H-indol-2-yl)carbonyl]amino]cyclopropyl]-5-methyl-4,5,6,7-tetrahydro[1,3]thiazolo[5,4-c]pyridine-2-carboxamide; Homo sapiens [Nagata 2007]
- 0.126 mM for N-[4-(biphenyl-4-ylmethoxy)phenyl]piperidine-4-carboxamide (pH 8.0, 25°C); Homo sapiens [de Candia 2009b]
- 0.25 mM for 3-carbamimidoylbenzamide (pH and temperature not specified in the publication); Homo sapiens [Pinto 2010]
- 0.26 mM for N-[3-[(4-fluorobenzyl)oxy]phenyl]piperidine-3-carboxamide (pH 8.0, 25°C); Homo sapiens [de Candia 2009b]
- 1 mM for N-1-adamantyloxycarbonyl-D,L-4-guanidinophenylalanine methyl ester (pH 8.0, 25°C); Bos taurus [Sperl 2000]
- 107 mM for trimethylphenylammonium (pH 8.0, 25°C, with mutant Y99T enzyme); Homo sapiens [Monnaie 2000]
- 20 mM for trimethylphenylammonium (pH 8.0, 25°C, with mutant F174N enzyme); Homo sapiens [Monnaie 2000]
- 5 mM for trimethylphenylammonium (pH 8.0, 25°C, with wild-type enzyme); Homo sapiens [Monnaie 2000]

IC50:
- 0.0000001 mM for (2R,4S)-N1-(5-chloropyridin-2-yl)-4-(2,4-difluorophenyl)-4-hydroxy-N2-(2-oxo-2H-1,3'-bipyridin-6'-yl)pyrrolidine-1,2-dicarboxamide (pH and temperature not specified in the publication); Homo sapiens [Pinto 2010]
- 0.00000016 mM for (2R)-N1-(5-chloropyridin-2-yl)-N2-[3-fluoro-2'-(methylsulfonyl)biphenyl-4-yl]-4-methoxypyrrolidine-1,2-dicarboxamide (pH and temperature not specified in the publication); Homo sapiens [Pinto 2010]
- 0.00000032 mM for (2R)-N1-(5-chloropyridin-2-yl)-N2-[2-fluoro-4-(2-oxopyridin-1(2H)-yl)phenyl]-4-methoxypyrrolidine-1,2-dicarboxamide (pH and temperature not specified in the publication); Homo sapiens [Pinto 2010]
- 0.00000038 mM for (2R)-N1-(5-chloropyridin-2-yl)-N2-[3-fluoro-2'-(methylsulfonyl)biphenyl-4-yl]-4-hydroxypyrrolidine-1,2-dicarboxamide (pH and temperature not specified in the publication); Homo sapiens [Pinto 2010]
- 0.0000007 mM for 5-chloro-N-([(5S)-2-oxo-3-[4-(3-oxomorpholin-4-yl)phenyl]-1,3-oxazolidin-5-yl]methyl)thiophene-2-carboxamide (pH and temperature not specified in the publication); Homo sapiens [Pinto 2010]
- 0.00000083 mM for N-(benzylsulfonyl)-3-(1-carbamimidoylpiperidin-4-yl)-D-alanyl-N-[(2S)-5-carbamimidamido-1-hydroxypentan-2-yl]glycinamide (pH and temperature not specified in the publication); Homo sapiens [Pinto 2010]
- 0.0000011 mM for 2-(4-[[(5-chloro-1H-indol-2-yl)carbonyl]amino]-3-[[(5-methyl-4,5,6,7-tetrahydro[1,3]thiazolo[5,4-c]pyridin-2-yl)carbonyl]amino]phenyl)propanoic acid (pH and temperature not specified in the publication); Homo sapiens [Yoshikawa 2011]
- 0.0000015 mM for 5-chloro-3-[(5-chloro-2-pyridyl)carbamoyl]-2-[[4-(4-methyl-1,4-diazepan-1-yl)benzoyl]amino]phenyl beta-D-glucopyranosiduronic acid (at pH 8.4 and 37°C); Homo sapiens [Ishihara 2015]
- 0.0000018 mM for epi-N-[(1R,2S,5S)-2-[[(5-chloroindol-2-yl)carbonyl]amino]-5-(dimethylcarbamoyl)cyclohexyl]-5-methyl-4,5,6,7-tetrahydrothiazolo[5,4-c]pyridine-2-carboxamide hydrochloride (pH 7.4); Homo sapiens [Nagata 2009]
- 0.0000019 mM for (4-[[(5-chloro-1H-indol-2-yl)carbonyl]amino]-3-[[(5-methyl-4,5,6,7-tetrahydro[1,3]thiazolo[5,4-c]pyridin-2-yl)carbonyl]amino]phenyl)acetic acid (pH and temperature not specified in the publication); Homo sapiens [Yoshikawa 2011]
- 0.0000019 mM for 3-(4-[[(5-chloro-1H-indol-2-yl)carbonyl]amino]-3-[[(5-methyl-4,5,6,7-tetrahydro[1,3]thiazolo[5,4-c]pyridin-2-yl)carbonyl]amino]phenoxy)-2,2-dimethylpropanoic acid (pH and temperature not specified in the publication); Homo sapiens [Yoshikawa 2011]
- 0.000002 mM for edoxaban (wild type enzyme, at pH 7.5 and 25°C); Homo sapiens [Verhoef 2017]
- 0.000002 mM for N-[(2S)-5-carbamimidamido-1-(2,3-dihydro-1,3-thiazol-2-yl)-1-oxopentan-2-yl]-2-[4-[(4-chlorophenyl)sulfonyl]-2-oxopiperazin-1-yl]acetamide (pH and temperature not specified in the publication); Homo sapiens [Pinto 2010]
- 0.0000022 mM for 2-(4-[[(5-chloro-1H-indol-2-yl)carbonyl]amino]-3-[[(5-methyl-4,5,6,7-tetrahydro[1,3]thiazolo[5,4-c]pyridin-2-yl)carbonyl]amino]phenoxy)-2-methylpropanoic acid (pH and temperature not specified in the publication); Homo sapiens [Yoshikawa 2011]
- 0.0000022 mM for N-[(1R,2S,5S)-2-[[(5-chloroindol-2-yl)carbonyl]amino]-5-[(2-methoxyethyl)(methyl)carbamoyl]cyclohexyl]-5-methyl-4,5,6,7-tetrahydrothiazolo[5,4-c]pyridine-2-carboxamide hydrochloride (pH 7.4); Homo sapiens [Nagata 2009]
- 0.0000023 mM for N-[(1R,2S,5S)-2-[[(5-chloro-1H-indol-2-yl)carbonyl]amino]-5-(dimethylcarbamoyl)cyclohexyl]-5-methyl-4,5,6,7-tetrahydro[1,3]thiazolo[5,4-c]pyridine-2-carboxamide (pH and temperature not specified in the publication); Homo sapiens [Yoshikawa 2011]
- 0.0000023 mM for N-[(1R,2S,5S)-2-[[(5-chloroindol-2-yl)carbonyl]amino]-5-(dimethylcarbamoyl)cyclohexyl]-5-methyl-4,5,6,7-tetrahydrothiazolo[5,4-c]pyridine-2-carboxamide hydrochloride (pH 7.4); Homo sapiens [Nagata 2009]
- 0.0000023 mM for N-[(1R,2S,5S)-2-[[(5-chloroindol-2-yl)carbonyl]amino]-5-(dipropylcarbamoyl)cyclohexyl]-5-methyl-4,5,6,7-tetrahydrothiazolo[5,4-c]pyridine-2-carboxamide hydrochloride (pH 7.4); Homo sapiens [Nagata 2009]
- 0.0000024 mM for DPC423 (at pH 8.4 and 37°C); Homo sapiens [Ishihara 2015]
- 0.0000025 mM for (4-[[(5-chloro-1H-indol-2-yl)carbonyl]amino]-3-[[(5-methyl-4,5,6,7-tetrahydro[1,3]thiazolo[5,4-c]pyridin-2-yl)carbonyl]amino]phenoxy)acetic acid (pH and temperature not specified in the publication); Homo sapiens [Yoshikawa 2011]
- 0.0000025 mM for N-[(1R,2S,5S)-2-[[(5-chloroindol-2-yl)carbonyl]amino]-5-[(2-hydroxyethyl)(methyl)carbamoyl]cyclohexyl]-5-methyl-4,5,6,7-tetrahydrothiazolo[5,4-c]pyridine-2-carboxamide hydrochloride (pH 7.4); Homo sapiens [Nagata 2009]
- 0.0000027 mM for 1-[(4-[[(5-chloro-1H-indol-2-yl)carbonyl]amino]-3-[[(5-methyl-4,5,6,7-tetrahydro[1,3]thiazolo[5,4-c]pyridin-2-yl)carbonyl]amino]phenoxy)methyl]cyclopropanecarboxylic acid (pH and temperature not specified in the publication); Homo sapiens [Yoshikawa 2011]
- 0.0000028 mM for N-[(1R,2S)-2-[[(5-chloro-1H-indol-2-yl)carbonyl]amino]-5-(dimethylcarbamoyl)cyclohexyl]-5-methyl-4,5,6,7-tetrahydro[1,3]thiazolo[5,4-c]pyridine-2-carboxamide (pH and temperature not specified in the publication); Homo sapiens [Pinto 2010]
- 0.000003 mM for 2-[3-[(benzylsulfonyl)amino]-2-hydroxyazepan-1-yl]-N-[(2S)-5-carbamimidamido-1-(2,3-dihydro-1,3-thiazol-2-yl)-1-oxopentan-2-yl]acetamide (pH and temperature not specified in the publication); Homo sapiens [Pinto 2010]
- 0.000003 mM for 2-[3-[(benzylsulfonyl)amino]-2-oxopyridin-1(2H)-yl]-N-[(2S)-5-carbamimidamido-1-(2,3-dihydro-1,3-thiazol-2-yl)-1-oxopentan-2-yl]acetamide (pH and temperature not specified in the publication); Homo sapiens [Pinto 2010]
- 0.000003 mM for 3-(4-(5-[(2R,6S)-2,6-dimethylpiperidin-1-yl]pentyl)-3-oxo-3,4-dihydro-2H-1,4-benzoxazin-2-yl)benzenecarboximidamide (IC50: 3.0 nM); Homo sapiens [Willardsen 2004]
- 0.0000035 mM for 1-(1-[(2S)-3-[(6-chloronaphthalen-2-yl)sulfonyl]-2-hydroxypropanoyl]piperidin-4-yl)tetrahydropyrimidin-2(1H)-one (pH and temperature not specified in the publication); Homo sapiens [Pinto 2010]
- 0.0000035 mM for 2-(4-[[(5-chloro-1H-indol-2-yl)carbonyl]amino]-3-[[(5-methyl-4,5,6,7-tetrahydro[1,3]thiazolo[5,4-c]pyridin-2-yl)carbonyl]amino]phenoxy)propanoic acid (pH and temperature not specified in the publication); Homo sapiens [Yoshikawa 2011]
- 0.0000035 mM for 4-[[(3-carbamimidoylphenyl)amino]methyl]-3-[[4-(4-methyl-1,4-diazepan-1-yl)benzoyl]amino]benzoic acid (pH and temperature not specified in the publication); Homo sapiens [Pinto 2010]
- 0.0000036 mM for 5-chloro-N-(5-chloro-2-pyridyl)-2-[[4-(4-methyl-1,4-diazepan-1-yl)benzoyl]amino]benzamide (at pH 8.4 and 37°C); Homo sapiens [Ishihara 2015]
- 0.0000037 mM for (N-[4-[1-(acetimidoyl)piperidin-4-yloxy]-3-fluorophenyl]-N-[(E)-3-(3-amidinophenyl)-2-propenyl]sulfamoyl)acetic acid (pH 8.4, 37°C); Homo sapiens [Noguchi 2008]
- 0.0000039 mM for ([(2R)-2-(7-carbamimidoylnaphthalen-2-yl)-5-[(1-ethanimidoylpiperidin-4-yl)methyl]-2,3-dihydro-1H-indol-1-yl]sulfonyl)acetic acid (pH and temperature not specified in the publication); Homo sapiens [Pinto 2010]
- 0.000004 mM for 5-chloro-N-([(5S)-2-oxo-3-[4-(2-oxopyrrolidin-1-yl)phenyl]-1,3-oxazolidin-5-yl]methyl)thiophene-2-carboxamide (pH and temperature not specified in the publication); Homo sapiens [Pinto 2010]
- 0.0000044 mM for ([2-[(E)-2-(5-carbamimidoyl-2-hydroxyphenyl)ethenyl]-5-[(1-ethanimidoylpiperidin-4-yl)oxy]-2,3-dihydro-1H-indol-1-yl]sulfonyl)acetic acid (pH and temperature not specified in the publication); Homo sapiens [Pinto 2010]
- 0.0000048 mM for 2-(1-[3-[(6-chloronaphthalen-2-yl)sulfonyl]propanoyl]piperidin-4-yl)-5-methyl-1,2-dihydro-3H-imidazo[1,5-c]imidazol-3-one (37°C); Homo sapiens [Imaeda 2008b]
- 0.000005 mM for (N-[4-[1-(acetimidoyl)piperidin-4-yloxy]-3-methylphenyl]-N-[(E)-3-(3-amidinophenyl)-2-propenyl]sulfamoyl)acetic acid (pH 8.4, 37°C); Homo sapiens [Noguchi 2008]
- 0.000005 mM for apixaban (wild type enzyme, at pH 7.5 and 25°C); Homo sapiens [Verhoef 2017]
- 0.000005 mM for N2-[(4-chlorophenyl)carbamoyl]-N2-(cyclopropylmethyl)-N-[2-fluoro-4-(2-oxopyridin-1(2H)-yl)phenyl]glycinamide (pH and temperature not specified in the publication); Homo sapiens [Pinto 2010]
- 0.000005 mM for N2-[(4-chlorophenyl)carbamoyl]-N2-(cyclopropylmethyl)-N-[3-fluoro-2'-(methylsulfonyl)biphenyl-4-yl]glycinamide (pH and temperature not specified in the publication); Homo sapiens [Pinto 2010]
- 0.0000051 mM for N-[(1R,2S,5S)-2-[(1H-indol-2-ylcarbonyl)amino]-5-(methylcarbamoyl)cyclohexyl]-5-methyl-4,5,6,7-tetrahydro[1,3]thiazolo[5,4-c]pyridine-2-carboxamide (pH 7.4, 22°C); Homo sapiens [Nagata 2008]
- 0.0000056 mM for methyl (4-[[(5-chloro-1H-indol-2-yl)carbonyl]amino]-3-[[(5-methyl-4,5,6,7-tetrahydro[1,3]thiazolo[5,4-c]pyridin-2-yl)carbonyl]amino]phenoxy)acetate (pH and temperature not specified in the publication); Homo sapiens [Yoshikawa 2011]
- 0.0000056 mM for N2-[(4-chlorophenyl)carbamoyl]-N-[4-(3-oxomorpholin-4-yl)phenyl]-D-norvalinamide (pH and temperature not specified in the publication); Homo sapiens [Pinto 2010]
- 0.000006 mM for 2-[[[4-[(1-ethanimidoylpiperidin-4-yl)oxy]phenyl](methylsulfonyl)amino]methyl]-1-benzothiophene-5-carboximidamide (pH and temperature not specified in the publication); Homo sapiens [Pinto 2010]
- 0.0000064 mM for (N-[4-[1-(acetimidoyl)piperidin-4-yloxy]phenyl]-N-[(E)-3-(3-amidinophenyl)-2-propenyl]sulfamoyl)acetic acid (pH 8.4, 37°C); Homo sapiens [Noguchi 2008]
- 0.0000065 mM for N-(5-carbamoyl-2-(4-(2-oxopyridin-1(2H)-yl)benzamido)phenyl)-3,4-dichlorobenzamide (at pH 6.0 and 25°C); Homo sapiens [Yang 2015]
- 0.0000065 mM for rivaroxaban (at pH 6.0 and 25°C); Homo sapiens [Yang 2015]
- 0.0000069 mM for 4'-chloro-3-hydroxy-2-[[4-(4-methyl-1,4-diazepan-1-yl)benzoyl]amino]benzanilide (at pH 8.4 and 37°C); Homo sapiens [Ishihara 2015]
- 0.000007 mM for ([(3'-carbamimidoylbiphenyl-3-yl)methyl][4-[(1-ethanimidoylpiperidin-4-yl)oxy]phenyl]sulfamoyl)acetic acid (pH and temperature not specified in the publication); Homo sapiens [Pinto 2010]
- 0.0000071 mM for (N-[4-[1-(acetimidoyl)piperidin-4-yloxy]-3-carbamoylphenyl]-N-[(E)-3-(3-amidinophenyl)-2-propenyl]sulfamoyl)acetic acid (pH 8.4, 37°C); Homo sapiens [Noguchi 2008]
- 0.0000074 mM for (N-[4-[1-(acetimidoyl)piperidin-4-yloxy]-3-chlorophenyl]-N-[(E)-3-(3-amidinophenyl)-2-propenyl]sulfamoyl)acetic acid (pH 8.4, 37°C); Homo sapiens [Noguchi 2008]
- 0.0000074 mM for N-(2-[[(5-chloro-1H-indol-2-yl)carbonyl]amino]phenyl)-5-methyl-4,5,6,7-tetrahydro[1,3]thiazolo[5,4-c]pyridine-2-carboxamide (pH and temperature not specified in the publication); Homo sapiens [Yoshikawa 2011]
- 0.0000075 mM for (1S,3R,4S)-4-[(1H-indol-2-ylcarbonyl)amino]-3-[[(5-methyl-4,5,6,7-tetrahydro[1,3]thiazolo[5,4-c]pyridin-2-yl)carbonyl]amino]cyclohexanecarboxylic acid (pH 7.4, 22°C); Homo sapiens [Nagata 2008]
- 0.0000075 mM for (3R,4S)-4-[[(5-chloro-1H-indol-2-yl)carbonyl]amino]-3-[[(5-methyl-4,5,6,7-tetrahydro[1,3]thiazolo[5,4-c]pyridin-2-yl)carbonyl]amino]cyclohexanecarboxylic acid (pH and temperature not specified in the publication); Homo sapiens [Pinto 2010]
- 0.0000076 mM for 7-[(2R)-5-[(1-ethanimidoylpiperidin-4-yl)methyl]-1-(ethylsulfonyl)-2,3-dihydro-1H-indol-2-yl]naphthalene-2-carboximidamide (pH and temperature not specified in the publication); Homo sapiens [Pinto 2010]
- 0.0000077 mM for N-[2-[[(5-chloro-1H-indol-2-yl)carbonyl]amino]-5-(dimethylcarbamoyl)phenyl]-5-methyl-4,5,6,7-tetrahydro[1,3]thiazolo[5,4-c]pyridine-2-carboxamide (pH and temperature not specified in the publication); Homo sapiens [Yoshikawa 2011]
- 0.000008 mM for (5R)-N1-(5-chloropyridin-2-yl)-N5-(3-fluoro-2'-sulfamoylbiphenyl-4-yl)-4,5-dihydro-1H-pyrazole-1,5-dicarboxamide (pH and temperature not specified in the publication); Homo sapiens [Pinto 2010]
- 0.000008 mM for 5-chloro-N-(1-oxo-2-[3-[(pyridin-4-ylamino)methyl]benzyl]-2,3-dihydro-1H-isoindol-4-yl)thiophene-2-carboxamide (pH and temperature not specified in the publication); Homo sapiens [Pinto 2010]
- 0.0000084 mM for N-[(3R,4S)-4-[[(5-chloro-1H-indol-2-yl)carbonyl]amino]-1-[(dimethylamino)oxy]piperidin-3-yl]-5-methyl-4,5,6,7-tetrahydro[1,3]thiazolo[5,4-c]pyridine-2-carboxamide (pH and temperature not specified in the publication); Homo sapiens [Pinto 2010]
- 0.0000086 mM for N-[(3R,4S)-4-[[(5-chloro-1H-indol-2-yl)carbonyl]amino]-1-methoxypiperidin-3-yl]-5-methyl-4,5,6,7-tetrahydro[1,3]thiazolo[5,4-c]pyridine-2-carboxamide (pH and temperature not specified in the publication); Homo sapiens [Pinto 2010]
- 0.0000087 mM for 5-chloro-N-(5-chloropyridin-2-yl)-3-hydroxy-2-{[4-(4-methyl-1,4-diazepan-1-yl)benzoyl]amino}benzamide (at pH 8.4 and 37°C); Homo sapiens [Ishihara 2015]
- 0.000009 mM for [5-(4-[3-[(6-chloronaphthalen-2-yl)sulfonyl]propanoyl]piperazin-1-yl)imidazo[1,2-a]pyridin-2-yl]methanol (pH 8.3, 37°C); Homo sapiens [Imaeda 2008a]
- 0.000009 mM for N2,N2-dimethyl-N5-[[(2-methyl-1-benzofuran-5-yl)amino]([2-oxo-1-[2-oxo-2-(pyrrolidin-1-yl)ethyl]azepan-3-yl]amino)methylidene]pyridine-2,5-dicarboxamide (pH and temperature not specified in the publication); Homo sapiens [Pinto 2010]
- 0.000012 mM for (N-[4-[1-(acetimidoyl)-piperidin-4-yloxy]-3-carbamoylphenyl]-N-[(Z)-3-(3-amidinophenyl)-2-fluoro-2-propenyl]sulfamoyl)acetic acid (37°C, pH 8.4); Homo sapiens [Noguchi 2009]
- 0.000012 mM for 5-(4-[3-[(6-chloronaphthalen-2-yl)sulfonyl]propanoyl]piperazin-1-yl)-2-methylimidazo[1,2-a]pyridine (pH 8.3, 37°C); Homo sapiens [Imaeda 2008a]
- 0.000013 mM for N-[(1R,2R)-2-[[(5-chloro-1H-indol-2-yl)carbonyl]amino]cyclohexyl]-5-methyl-4,5,6,7-tetrahydro[1,3]thiazolo[5,4-c]pyridine-2-carboxamide (pH and temperature not specified in the publication); Homo sapiens [Pinto 2010]
- 0.000015 mM for N2-(benzylsulfonyl)-D-arginyl-N-[(2S)-5-carbamimidamido-1-hydroxypentan-2-yl]glycinamide (pH and temperature not specified in the publication); Homo sapiens [Pinto 2010]
- 0.0000156 mM for 4-acetamido-N-(5-carbamoyl-2-(4-(2-oxopyridin-1(2H)-yl)benzamido)phenyl)-benzamide (at pH 6.0 and 25°C); Homo sapiens [Yang 2015]
- 0.000016 mM for N-(5-chloro-2-pyridyl)-3-hydroxy-2-[[4-(4-methyl-1,4-diazepan-1-yl)benzoyl]amino]benzamide (at pH 8.4 and 37°C); Homo sapiens [Ishihara 2015]
- 0.000016 mM for N-[(1R,2S)-2-[(1H-indol-2-ylcarbonyl)amino]cyclohexyl]-5-methyl-4,5,6,7-tetrahydro[1,3]thiazolo[5,4-c]pyridine-2-carboxamide (pH 7.4, 22°C); Homo sapiens [Nagata 2008]
- 0.000016 mM for N-[(1R,2S)-2-[[(5-chloro-1H-indol-2-yl)carbonyl]amino]cyclohexyl]-5-methyl-4,5,6,7-tetrahydro[1,3]thiazolo[5,4-c]pyridine-2-carboxamide (pH and temperature not specified in the publication); Homo sapiens [Pinto 2010]
- 0.0000171 mM for N-(5-carbamoyl-2-(4-(2-oxopyridin-1(2H)-yl)benzamido)phenyl)-3,4-dimethoxybenzamide (at pH 6.0 and 25°C); Homo sapiens [Yang 2015]
- 0.000018 mM for (2R)-N1-(5-chloropyridin-2-yl)-N2-(3-fluoro-2'-sulfamoylbiphenyl-4-yl)pyrrolidine-1,2-dicarboxamide (pH and temperature not specified in the publication); Homo sapiens [Pinto 2010]
- 0.000018 mM for 1-[5-(4-[3-[(6-chloronaphthalen-2-yl)sulfonyl]propanoyl]piperazin-1-yl)imidazo[1,2-a]pyridin-2-yl]propan-2-ol (pH 8.3, 37°C); Homo sapiens [Imaeda 2008a]
- 0.000018 mM for 2-[5-(4-[3-[(6-chloronaphthalen-2-yl)sulfonyl]propanoyl]piperazin-1-yl)imidazo[1,2-a]pyridin-2-yl]propan-2-ol (pH 8.3, 37°C); Homo sapiens [Imaeda 2008a]
- 0.00002 mM for 1-[5-(4-[3-[(6-chloronaphthalen-2-yl)sulfonyl]propanoyl]piperazin-1-yl)imidazo[1,2-a]pyridin-2-yl]ethanol (pH 8.3, 37°C); Homo sapiens [Imaeda 2008a]
- 0.000021 mM for 5-(4-[3-[(6-chloronaphthalen-2-yl)sulfonyl]propanoyl]piperazin-1-yl)imidazo[1,2-a]pyridine (pH 8.3, 37°C); Homo sapiens [Imaeda 2008a]
- 0.000022 mM for 1-[5-(4-[3-[(6-chloronaphthalen-2-yl)sulfonyl]propanoyl]piperazin-1-yl)imidazo[1,2-a]pyridin-2-yl]-2-ethylpropan-2-ol (pH 8.3, 37°C); Homo sapiens [Imaeda 2008a]
- 0.0000259 mM for 4-bromo-N-(5-carbamoyl-2-(4-(2-oxopyridin-1(2H)-yl)benzamido)phenyl)benzamide (at pH 6.0 and 25°C); Homo sapiens [Yang 2015]
- 0.0000286 mM for N-(5-carbamoyl-2-(4-(2-oxopyridin-1(2H)-yl)benzamido)phenyl)-3,4,5-trimethoxybenzamide (at pH 6.0 and 25°C); Homo sapiens [Yang 2015]
- 0.0000286 mM for YM-222714 (at pH 6.0 and 25°C); Homo sapiens [Yang 2015]
- 0.000029 mM for methyl 2-(4-[[(5-chloro-1H-indol-2-yl)carbonyl]amino]-3-[[(5-methyl-4,5,6,7-tetrahydro[1,3]thiazolo[5,4-c]pyridin-2-yl)carbonyl]amino]phenoxy)propanoate (pH and temperature not specified in the publication); Homo sapiens [Yoshikawa 2011]
- 0.000032 mM for 5-chloro-N-([(5S)-3-[3-fluoro-4-(morpholin-4-yl)phenyl]-2-oxo-1,3-oxazolidin-5-yl]methyl)thiophene-2-carboxamide (pH and temperature not specified in the publication); Homo sapiens [Pinto 2010]
- 0.000034 mM for apixaban (mutant enzyme Y99A, at pH 7.5 and 25°C); Homo sapiens [Verhoef 2017]
- 0.000035 mM for 3-carbamimidoyl-N-[(1R)-2-oxo-1-phenyl-2-[(2'-sulfamoylbiphenyl-4-yl)amino]ethyl]benzamide (pH and temperature not specified in the publication); Homo sapiens [Pinto 2010]
- 0.000045 mM for apixaban (mutant enzyme F174A, at pH 7.5 and 25°C); Homo sapiens [Verhoef 2017]
- 0.000047 mM for N-[1-[[(5-chloro-1H-indol-2-yl)carbonyl]amino]-4-(dimethylamino)-4-oxobutan-2-yl]-5-methyl-4,5,6,7-tetrahydro[1,3]thiazolo[5,4-c]pyridine-2-carboxamide (pH and temperature not specified in the publication); Homo sapiens [Yoshikawa 2011]
- 0.0000546 mM for darexaban (at pH 6.0 and 25°C); Homo sapiens [Yang 2015]
- 0.000061 mM for 3-hydroxy-4'-methoxy-4-methyl-2-[[4-(4-methyl-1,4-diazepan-1-yl)benzoyl]amino]benzanilide (at pH 8.4 and 37°C); Homo sapiens [Ishihara 2015]
- 0.000065 mM for ethyl 2-(4-[[(5-chloro-1H-indol-2-yl)carbonyl]amino]-3-[[(5-methyl-4,5,6,7-tetrahydro[1,3]thiazolo[5,4-c]pyridin-2-yl)carbonyl]amino]phenyl)propanoate (pH and temperature not specified in the publication); Homo sapiens [Yoshikawa 2011]
- 0.000066 mM for 3-[(4-methoxyphenyl)carbamoyl]-2-[[4-(4-methyl-1,4-diazepan-1-yl)benzoyl]amino]phenyl beta-D-glucopyranosiduronic acid (at pH 8.4 and 37°C); Homo sapiens [Ishihara 2015]

Enzyme: EC 3.4.21.6: coagulation factor Xa.

References:
[Liang 2003] Liang, A.M.; Light, D.R.; Kochanny, M.; Rumennik, G.; Trinh, L.; Lentz, D.; Post, J.; Morser, J.; Snider, M. Discovery and characterization of a potent and selective non-amidine inhibitor of human factor Xa (2003), Biochem. Pharmacol., 65, 1407-1418.
[Monnaie 2000] Monnaie, D.; Arosio, D.; Griffon, N.; Rose, T.; Rezaie, A.R.; Di Cera, E. Identification of a binding site for quaternary amines in factor Xa (2000), Biochemistry, 39, 5349-5354.
[Kalafatis 2002] Kalafatis, M.; Beck, D.O. Identification of a binding site for blood coagulation factor Xa on the heavy chain of factor Va. Amino acid residues 323-331 of factor V represent an interactive site for activated factor X (2002), Biochemistry, 41, 12715-12728.
[Sperl 2000] Sperl, S.; Bergner, A.; Sturzebecher, J.; Magdolen, V.; Bode, W.; Moroder, L. Urethanyl-3-amidinophenylalanine derivatives as inhibitors of factor Xa. X-ray crystal structure of a trypsin/inhibitor complex and modeling studies (2000), Biol. Chem., 381, 321-329.
[Mueller 2002] Mueller, M.M.; Sperl, S.; Sturzebecher, J.; Bode, W.; Moroder, L. (R)-3-amidinophenylalanine-derived inhibitors of factor Xa with a novel active-site binding mode (2002), Biol. Chem., 383, 1185-1191.
[Kalafatis 2003] Kalafatis, M.; Beck, D.O.; Mann, K.G. Structural requirements for expression of factor Va activity (2003), J. Biol. Chem., 278, 33550-33561.
[Maignan 2000] Maignan, S.; Guilloteau, J.P.; Pouzieux, S.; Choi-Sledeski, Y.M.; Becker, M.R.; Klein, S.I.; Ewing, W.R.; Pauls, H.W.; Spada, A.P.; Mikol, V. Crystal structures of human factor Xa complexed with potent inhibitors (2000), J. Med. Chem., 43, 3226-3232.
[Verner 2001] Verner, E.; Katz, B.A.; Spencer, J.R.; Allen, D.; Hataye, J.; Hruzewicz, W.; Hui, H.C.; Kolesnikov, A.; Li, Y.; Luong, C.; Martelli, A.; Radika, K.; Rai, R.; She, M.; Shrader, W.; Sprengeler, P.A.; Trapp, S.; Wang, J.; Young, W.B.; Mackman, R.L. Development of serine protease inhibitors displaying a multicentered short 2.3 ANG hydrogen bond binding mode: inhibitors of urokinase-type plasminogen activator and factor Xa (2001), J. Med. Chem., 44, 2753-2771.
[Choi-Sledeski 2003] Choi-Sledeski, Y.M.; Kearney, R.; Poli, G.; Pauls, H.; Gardner, C.; Gong, Y.; Becker, M.; Davis, R.; Spada, A.; Liang, G.; Chu, V.; Brown, K.; Collussi, D.; Leadley, R.Jr.; Rebello, S.; Moxey, P.; Morgan, S.; Bentley, R.; Kasiewski, C.; Maignan, S.; Guilloteau, J.P.; Mikol, V. Discovery of an orally efficacious inhibitor of coagulation factor Xa which incorporates a neutral P1 ligand (2003), J. Med. Chem., 46, 681-684.
[Willardsen 2004] Willardsen, J.A.; Dudley, D.A.; Cody, W.L.; Chi, L.; McClanahan, T.B.; Mertz, T.E.; Potoczak, R.E.; Narasimhan, L.S.; Holland, D.R.; Rapundalo, S.T.; Edmunds, J.J. Design, synthesis, and biological activity of potent and selective inhibitors of blood coagulation factor Xa (2004), J. Med. Chem., 47, 4089-4099.
[Pinto 2006] Pinto, D.J.; Galemmo, R.A.; Quan, M.L.; Orwat, M.J.; Clark, C.; Li, R.; Wells, B.; Woerner, F.; Alexander, R.S.; Rossi, K.A.; Smallwood, A.; Wong, P.C.; Luettgen, J.M.; Rendina, A.R.; Knabb, R.M.; He, K.; Wexler, R.R.; Lam, P.Y. Discovery of potent, efficacious, and orally bioavailable inhibitors of blood coagulation factor Xa with neutral P1 moieties (2006), Bioorg. Med. Chem. Lett., 16, 5584-5589.
[Nagata 2007] Nagata, T.; Yoshino, T.; Haginoya, N.; Yoshikawa, K.; Isobe, Y.; Furugohri, T.; Kanno, H. Cycloalkanediamine derivatives as novel blood coagulation factor Xa inhibitors (2007), Bioorg. Med. Chem. Lett., 17, 4683-4688.
[Smallheer 2008] Smallheer, J.M.; Wang, S.; Laws, M.L.; Nakajima, S.; Hu, Z.; Han, W.; Jacobson, I.; Luettgen, J.M.; Rossi, K.A.; Rendina, A.R.; Knabb, R.M.; Wexler, R.R.; Lam, P.Y.; Quan, M.L. Sulfonamidolactam inhibitors of coagulation factor Xa (2008), Bioorg. Med. Chem. Lett., 18, 2428-2433.
[Nagata 2008] Nagata, T.; Nagamochi, M.; Kobayashi, S.; Komoriya, S.; Yoshino, T.; Kanno, H. Stereoselective synthesis and biological evaluation of 3,4-diaminocyclohexanecarboxylic acid derivatives as factor Xa inhibitors (2008), Bioorg. Med. Chem. Lett., 18, 4587-4592.
[Imaeda 2008a] Imaeda, Y.; Kawamoto, T.; Tobisu, M.; Konishi, N.; Hiroe, K.; Kawamura, M.; Tanaka, T.; Kubo, K. Discovery of piperazinylimidazo[1,2-a]pyridines as novel S4 binding elements for orally active factor Xa inhibitors (2008), Bioorg. Med. Chem., 16, 3125-3140.
[Nagata 2009] Nagata, T.; Yoshino, T.; Haginoya, N.; Yoshikawa, K.; Nagamochi, M.; Kobayashi, S.; Komoriya, S.; Yokomizo, A.; Muto, R.; Yamaguchi, M.; Osanai, K.; Suzuki, M.; Kanno, H. Discovery of N-[(1R,2S,5S)-2-{[(5-chloroindol-2-yl)carbonyl]amino}-5-(dimethylcarbamoyl)cyclohexyl]-5-methyl-4,5,6,7-tetrahydrothiazolo[5,4-c]pyridine-2-carboxamide hydrochloride: a novel, potent and orally active direct inhibitor of factor Xa (2009), Bioorg. Med. Chem., 17, 1193-1206.
[Noguchi 2008] Noguchi, T.; Tanaka, N.; Nishimata, T.; Goto, R.; Hayakawa, M.; Sugidachi, A.; Ogawa, T.; Asai, F.; Fujimoto, K. Cinnamyl derivatives: synthesis and factor Xa (FXa) inhibitory activities (2008), Chem. Pharm. Bull., 56, 758-770.
[Noguchi 2009] Noguchi, T.; Tanaka, N.; Nishimata, T.; Goto, R.; Hayakawa, M.; Sugidachi, A.; Ogawa, T.; Niitsu, Y.; Asai, F.; Ishizuka, T.; Fujimoto, K. Discovery of R-142086 as a factor Xa (FXa) inhibitor: syntheses and structure-activity relationships of cinnamyl derivatives (2009), Chem. Pharm. Bull., 57, 22-33.
[Toso 2008] Toso, R.; Zhu, H.; Camire, R.M. The conformational switch from the factor X zymogen to protease state mediates exosite expression and prothrombinase assembly (2008), J. Biol. Chem., 283, 18627-18635.
[Imaeda 2008b] Imaeda, Y.; Kuroita, T.; Sakamoto, H.; Kawamoto, T.; Tobisu, M.; Konishi, N.; Hiroe, K.; Kawamura, M.; Tanaka, T.; Kubo, K. Discovery of imidazo[1,5-c]imidazol-3-ones: weakly basic, orally active factor Xa inhibitors (2008), J. Med. Chem., 51, 3422-3436.
[Quan 2010] Quan, M.L.; Pinto, D.J.; Rossi, K.A.; Sheriff, S.; Alexander, R.S.; Amparo, E.; Kish, K.; Knabb, R.M.; Luettgen, J.M.; Morin, P.; Smallwood, A.; Woerner, F.J.; Wexler, R.R. Phenyltriazolinones as potent factor Xa inhibitors (2010), Bioorg. Med. Chem. Lett., 20, 1373-1377.
[de Candia 2009b] de Candia, M.; Liantonio, F.; Carotti, A.; De Cristofaro, R.; Altomare, C. Fluorinated benzyloxyphenyl piperidine-4-carboxamides with dual function against thrombosis: inhibitors of factor Xa and platelet aggregation (2009), J. Med. Chem., 52, 1018-1028.
[Yoshikawa 2011] Yoshikawa, K.; Yoshino, T.; Yokomizo, Y.; Uoto, K.; Naito, H.; Kawakami, K.; Mochizuki, A.; Nagata, T.; Suzuki, M.; Kanno, H.; Takemura, M.; Ohta, T. Design, synthesis and SAR of novel ethylenediamine and phenylenediamine derivatives as factor Xa inhibitors (2011), Bioorg. Med. Chem. Lett., 21, 2133-2140.
[Pinto 2010] Pinto, D.; Smallheer, J.; Cheney, D.; Knabb, R.; Wexler, R. Factor Xa inhibitors: Next-generation antithrombotic agents (2010), J. Med. Chem., 53, 6243-6274.
[Ishihara 2015] Ishihara, T.; Koga, Y.; Iwatsuki, Y.; Hirayama, F. Identification of potent orally active factor Xa inhibitors based on conjugation strategy and application of predictable fragment recommender system (2015), Bioorg. Med. Chem., 23, 277-289.
[Yang 2015] Yang, J.; Su, G.; Ren, Y.; Chen, Y. Synthesis of 3,4-diaminobenzoyl derivatives as factor Xa inhibitors (2015), Eur. J. Med. Chem., 101, 41-51 .
[Verhoef 2017] Verhoef, D.; Visscher, K.M.; Vosmeer, C.R.; Cheung, K.L.; Reitsma, P.H.; Geerke, D.P.; Bos, M.H.A. Engineered factor Xa variants retain procoagulant activity independent of direct factor Xa inhibitors (2017), Nat. Commun., 8, 528 .